Serrapeptase Drug Metabolism (SMP0129137)

Organism: Homo sapiens
Category: Metabolite Pathway / Metabolic

Compounds and other labels in the diagram
Amino acids; Protein